BioModels BIOMD0000000447: Venkatraman2012 - Interplay between PLS and TSP1 in TGF-β1 activation

Organism: Rattus rattus
Publication: PMID 23009856
Annotated as: GO:0036363, GO:0070053

Venkatraman2012 - Interplay between PLS and TSP1 in TGF-β1 activation
The interplay between PLS (Plasmin) and TSP1 (Thrombospondin-1) in TGF-β1 (Transforming growth factor-β1)is shown using mathematical modelling and in vitro experimentents.
This model is described in the article:
Plasmin triggers a switch-like decrease in thrombospondin-dependent activation of TGF-β1.
Venkatraman L, Chia SM, Narmada BC, White JK, Bhowmick SS, Forbes Dewey C Jr, So PT, Tucker-Kellogg L, Yu H.
Biophys J. 2012 Sep 5;103(5):1060-8.
Abstract:
Transforming growth factor-β1 (TGF-β1) is a potent regulator of extracellular matrix production, wound healing, differentiation, and immune response, and is implicated in the progression of fibrotic diseases and cancer. Extracellular activation of TGF-β1 from its latent form provides spatiotemporal control over TGF-β1 signaling, but the current understanding of TGF-β1 activation does not emphasize cross talk between activators. Plasmin (PLS) and thrombospondin-1 (TSP1) have been studied individually as activators of TGF-β1, and in this work we used a systems-level approach with mathematical modeling and in vitro experiments to study the interplay between PLS and TSP1 in TGF-β1 activation. Simulations and steady-state analysis predicted a switch-like bistable transition between two levels of active TGF-β1, with an inverse correlation between PLS and TSP1. In particular, the model predicted that increasing PLS breaks a TSP1-TGF-β1 positive feedback loop and causes an unexpected net decrease in TGF-β1 activation. To test these predictions in vitro, we treated rat hepatocytes and hepatic stellate cells with PLS, which caused proteolytic cleavage of TSP1 and decreased activation of TGF-β1. The TGF-β1 activation levels showed a cooperative dose response, and a test of hysteresis in the cocultured cells validated that TGF-β1 activation is bistable. We conclude that switch-like behavior arises from natural competition between two distinct modes of TGF-β1 activation: a TSP1-mediated mode of high activation and a PLS-mediated mode of low activation. This switch suggests an explanation for the unexpected effects of the plasminogen activation system on TGF-β1 in fibrotic diseases in vivo, as well as novel prognostic and therapeutic approaches for diseases with TGF-β dysregulation.

Compartments: compartment (size 1) GO:0005623

Species
- PLG: symbol species_1; initial 0.003; UniProt Q01177 Plg
- PLS: symbol species_2; initial 0; EC 3.4.21.7
- scUPA: symbol species_3; initial 0.001; UniProt P29598 Plau
- tcUPA: symbol species_4; initial 0; UniProt P29598 Plau
- LTGFb1: symbol species_5; initial 0.001; UniProt P17246 Tgfb1
- TGFb1: symbol species_6; initial 0; UniProt P17246 Tgfb1
- TSP1: symbol species_7; initial 0; UniProt Q71SA3
- PAI1: symbol species_8; initial 0; UniProt P20961 Serpine1
- TSP1:PLS: symbol species_9; initial 0; EC 3.4.21.7; UniProt Q71SA3
- A2M: symbol species_10; initial 0.005; UniProt P06238 A2m
- A2M:PLS: symbol species_11; initial 0; EC 3.4.21.7; UniProt P06238 A2m
- PAI1:tcUPA: symbol species_12; initial 0; UniProt P20961 Serpine1; UniProt P29598 Plau
- PAI1:scUPA: symbol species_13; initial 0; UniProt P29598 Plau; UniProt P20961 Serpine1

Reactions
1. reaction_1: scUPA + PLG => PLS + scUPA
   modifiers: scUPA, PLG
   rate = compartment_1 * parameter_1 * species_3 * species_1
2. reaction_2: PLS + scUPA => tcUPA + PLS
   modifiers: PLS, scUPA
   rate = compartment_1 * parameter_2 * species_2 * species_3
3. reaction_3: tcUPA + PLG => PLS + tcUPA
   modifiers: tcUPA, PLG
   rate = compartment_1 * parameter_3 * species_4 * species_1
4. reaction_4: PLS + LTGFb1 => TGFb1 + PLS
   modifiers: PLS, LTGFb1
   rate = compartment_1 * parameter_4 * species_2 * species_5
5. reaction_5: TSP1 + LTGFb1 => TGFb1
   modifiers: TSP1, LTGFb1
   rate = compartment_1 * parameter_5 * species_7 * species_5
6. reaction_6: LTGFb1 => TGFb1
   modifier: LTGFb1
   rate = compartment_1 * parameter_6 * species_5
7. reaction_7: TGFb1 => TGFb1 + TSP1
   modifier: TGFb1
   rate = compartment_1 * parameter_7 * species_6
8. reaction_8: TGFb1 => TGFb1 + PAI1
   modifier: TGFb1
   rate = compartment_1 * parameter_8 * species_6
9. reaction_9: TSP1 + PLS <=> TSP1:PLS
   modifiers: TSP1, PLS, TSP1:PLS
   rate = compartment_1 * (parameter_9 * species_7 * species_2 - parameter_10 * species_9)
10. reaction_10: TSP1:PLS => PLS
   modifier: TSP1:PLS
   rate = compartment_1 * parameter_11 * species_9
11. reaction_11: A2M + PLS <=> A2M:PLS
   modifiers: A2M, PLS, A2M:PLS
   rate = compartment_1 * (parameter_12 * species_10 * species_2 - parameter_13 * species_11)
12. reaction_12: PAI1 + tcUPA <=> PAI1:tcUPA
   modifiers: PAI1, tcUPA, PAI1:tcUPA
   rate = compartment_1 * (parameter_14 * species_8 * species_4 - parameter_15 * species_12)
13. reaction_13: PAI1 + scUPA <=> PAI1:scUPA
   modifiers: PAI1, scUPA, PAI1:scUPA
   rate = compartment_1 * (parameter_16 * species_8 * species_3 - parameter_17 * species_13)
14. reaction_14: (nothing) => scUPA
   rate = compartment_1 * function_1(parameter_22)
15. reaction_15: (nothing) => LTGFb1
   rate = compartment_1 * function_1(parameter_22)
16. reaction_16: (nothing) => A2M
   rate = compartment_1 * function_1(parameter_22)
17. reaction_17: (nothing) => PLG
   rate = compartment_1 * function_1(parameter_23)
18. reaction_18: scUPA => (nothing)
   modifier: scUPA
   rate = compartment_1 * parameter_20 * species_3
19. reaction_19: tcUPA => (nothing)
   modifier: tcUPA
   rate = compartment_1 * parameter_20 * species_4
20. reaction_20: PLS => (nothing)
   modifier: PLS
   rate = compartment_1 * parameter_20 * species_2
21. reaction_21: TSP1 => (nothing)
   modifier: TSP1
   rate = compartment_1 * parameter_21 * species_7
22. reaction_22: PAI1 => (nothing)
   modifier: PAI1
   rate = compartment_1 * parameter_21 * species_8
23. reaction_23: LTGFb1 => (nothing)
   modifier: LTGFb1
   rate = compartment_1 * parameter_21 * species_5
24. reaction_24: TGFb1 => (nothing)
   modifier: TGFb1
   rate = compartment_1 * parameter_21 * species_6
25. reaction_25: PLG => (nothing)
   modifier: PLG
   rate = compartment_1 * parameter_21 * species_1
26. reaction_26: A2M => (nothing)
   modifier: A2M
   rate = compartment_1 * parameter_21 * species_10
27. reaction_28: A2M:PLS => (nothing)
   modifier: A2M:PLS
   rate = compartment_1 * parameter_21 * species_11
28. reaction_29: PAI1:tcUPA => (nothing)
   modifier: PAI1:tcUPA
   rate = compartment_1 * parameter_21 * species_12
29. reaction_30: PAI1:scUPA => (nothing)
   modifier: PAI1:scUPA
   rate = compartment_1 * parameter_21 * species_13
30. reaction_27: TSP1:PLS => (nothing)
   modifier: TSP1:PLS
   rate = compartment_1 * parameter_21 * species_9
31. reaction_31: TSP1:PLS => (nothing)
   modifier: TSP1:PLS
   rate = compartment_1 * parameter_18 * species_9
32. reaction_32: TGFb1 => (nothing)
   modifier: TGFb1
   rate = compartment_1 * parameter_19 * species_6

Functions
- function_1(v) = v

Parameters
parameter_1 (keff1) = 0.035; parameter_2 (keff2) = 0.35; parameter_3 (keff3) = 1.4; parameter_4 (k1) = 0.035; parameter_5 (k2) = 24.5; parameter_6 (kothers) = 0.005; parameter_7 (kp1) = 0.35; parameter_8 (kp2) = 1.05; parameter_9 (k3) = 17.5; parameter_10 (k_3) = 0.0245; parameter_11 (k4) = 0.35; parameter_12 (k5) = 24.5
parameter_13 (k_5) = 0.0105; parameter_14 (k6) = 0.035; parameter_15 (k_6) = 0.0035; parameter_16 (k7) = 0.07; parameter_17 (k_7) = 0.0035; parameter_18 (k8) = 24.5; parameter_19 (k9) = 0.21; parameter_20 (u_edeg) = 0.0525; parameter_21 (u_pdeg) = 0.0175; parameter_22 (alpha1) = 0.0035; parameter_23 (alpha2) = 0.035